MNXR151641: R group coenzyme a ligase

Reaction: Rtotalcoa c (MNXM4801) = CoA (MNXM727276) + R total 2 position (MNXM739609)
Not balanced or not checked.

The same reaction in each source database:
- BiGG ARTCOAL2 (R group coenzyme a ligase): Rtotal2coa c = Coenzyme A + R total 2 position
